Hemin (JAN)
KEGG drug D10003
Also called: Normosang (TN); Panhematin (TN)

Properties
Formula: C34H30ClFeN4O4. 2H
Exact mass: 651.1461
Mol weight: 651.94

Efficacy
Accumulation reduction (porphyrin precursor), ALAS activity lowering agent

Diseases
Acute intermittent porphyria

Targets
ALAS

Pathways of the targets
Porphyrin metabolism (hsa00860)

Interactions
CYP induction: CYP3A4, CYP2D6

Class
Metabolizing enzyme inducer
DG01938  CYP2D6 inducer
DG02853  CYP3A/CYP3A4 inducer
DG01635  CYP3A4 inducer

Classification
Anatomical Therapeutic Chemical (ATC) classification > B BLOOD AND BLOOD FORMING ORGANS > B06 OTHER HEMATOLOGICAL AGENTS > B06A OTHER HEMATOLOGICAL AGENTS > B06AB Heme products > B06AB01 Hemin
Therapeutic category of drugs in Japan > 6  Agents against pathologic organisms and parasites > 63  Biological preparations > 634  Human blood preparations > 6349  Others
Drug groups > Metabolizing enzyme inducer > DG01938  CYP2D6 inducer
Drug groups > Metabolizing enzyme inducer > DG02853  CYP3A/CYP3A4 inducer > DG01635  CYP3A4 inducer
Target-based classification of drugs > Enzymes > Transferases (EC2) > Acyltransferases > ALAS
New drug approvals in Japan [br08318.html] > Drugs with new active ingredients
Drug metabolizing enzymes and transporters [br08309.html] > Drug metabolizing enzymes

Comment
See
Therapeutic category: 6349
ATC code: B06AB01
Product: D10003<JP/US>

Cross-references
CAS: 16009-13-5
PubChem: 135626724
